Omapatrilat (JAN/USAN/INN)
KEGG drug D01970
Also called: BMS 186716

[Properties]
Formula: C19H24N2O4S2
Exact mass: 408.1178
Mol weight: 408.54

[Efficacy]
Antihypertensive, Neprilysin inhibitor

[Targets]
MME (CD10)

[Pathways of the targets]
Renin-angiotensin system (hsa04614)

[Class]
Cardiovascular agent
DG03345  Neprilysin inhibitor

[Classification]
Drug groups > Cardiovascular agent > DG03345  Neprilysin inhibitor
Target-based classification of drugs > Peptidases and inhibitors > Metallo peptidases > Family M13 > MME (CD10)

[Comment]
Treatment of hypertension and congestive heart failure

[Cross-references]
CAS: 167305-00-2
PubChem: 7849032
PDB-CCD: FT8[PDBj]
LigandBox: D01970
